Signalling family: 2-AG signalling
Organism: Homo sapiens
Source: CellChatDB v2

Ligand -> receptor pairs (+ joins subunits):
2AG (made or released through DAGLA) -> CNR1 (non-protein signaling; PMID 15115777)
2AG (made or released through DAGLA) -> CNR2 (non-protein signaling; PMID 15115778)
2AG (made or released through DAGLA) -> GPR55 (non-protein signaling; PMID 20298715)
2AG (made or released through DAGLB) -> CNR1 (non-protein signaling; PMID 15115777)
2AG (made or released through DAGLB) -> CNR2 (non-protein signaling; PMID 15115778)
2AG (made or released through DAGLB) -> GPR55 (non-protein signaling; PMID 20298715)

Ligand-side genes: DAGLA (Diacylglycerol lipase-alpha); DAGLB (Diacylglycerol lipase-beta)
Receptor genes: CNR1 (Cannabinoid receptor 1); CNR2 (Cannabinoid receptor 2); GPR55 (G protein-coupled receptor 55)